zinc finger and BTB domain-containing protein 44
KEGG ortholog K10515
Symbol: ZBTB44, BTBD15

Functional classification:
* KEGG Orthology (KO) > Brite Hierarchies > Protein families: genetic information processing > Transcription factors
* KEGG Orthology (KO) > Brite Hierarchies > Protein families: genetic information processing > Ubiquitin system
* Transcription factors > Eukaryotic type > Zinc finger > Cys2His2 BTB-ZF factors
* Ubiquitin system > Ubiquitin ligases (E3) > Multi subunit type E3 > Cul3 complex > Adoptor and target recognizing subunit (BTB)

Genes in model organisms:
* Homo sapiens (human): ZBTB44
* Mus musculus (house mouse): Zbtb44
* Rattus norvegicus (rat): Zbtb44
* Danio rerio (zebrafish): zbtb44

References:
* Cooper CD et al. Identification and characterization of peripheral T-cell lymphoma-associated SEREX antigens. PLoS One 6:e23916 (2011) doi:10.1371/journal.pone.0023916
